nivalenol
Mus musculus, Comparative Toxicogenomics Database, MeSH C038405

Nivalenol results in increased expression of mRNA:
- Atp6ap2, Cherp, Cluh, Cog3, Ermp1, Ern1, Golph3, Gopc, Gpd2, Herpud1, Hook1, Hook2, Kdelr2, Lamp2, Map2, Map4, Mapre1, Mapre2, Mark2, Mitd1, Tpx2, Whamm (PMID 35016910)
- Ccl2, Cxcl2, Il1b (PMID 24793808)
- Il2, Il4 (PMID 8560498)
- Il6, Tnf (PMID 38616237)

Nivalenol results in decreased expression of mRNA:
- Atp5f1a, Bcat2, Bet1, Bms1, Clic4, Eml4, Fry, Get4, Golga4, Macf1, Map1lc3b, Mast2 (PMID 35016910)

Nivalenol results in increased expression of protein:
- Bax (PMID 19410639)
- Cck (PMID 24385417)
- Rab11a (PMID 35016910)

Nivalenol affects the secretion of protein:
- Il2, Il4, Il5 (PMID 8560498)

Nivalenol results in increased phosphorylation of protein:
- Mapk1, Mapk3, Mapk8 (PMID 38616237)

Nivalenol results in increased cleavage of protein:
- Casp3, Parp1 (PMID 19410639)

Nivalenol results in increased secretion of protein:
- Tnf (PMID 38616237)

Nivalenol results in decreased acetylation of protein:
- Tuba1b (PMID 35016910)

Interactions in context:
- nivalenol inhibits the reaction [lipopolysaccharide, Escherichia coli O111 B4 results in increased expression of IFNB1 mRNA] (PMID 19857559)
- [Toluene 2,4-Diisocyanate co-treated with nivalenol] results in increased secretion of IL13 protein (PMID 38616237)
- [Toluene 2,4-Diisocyanate co-treated with nivalenol] results in increased secretion of IL4 protein (PMID 38616237)
- [Toluene 2,4-Diisocyanate co-treated with nivalenol] results in increased secretion of IL5 protein (PMID 38616237)
- nivalenol inhibits the reaction [lipopolysaccharide, Escherichia coli O111 B4 results in increased expression of NOS2 mRNA] (PMID 19857559)
- nivalenol inhibits the reaction [lipopolysaccharide, Escherichia coli O111 B4 results in increased expression of NOS2 protein] (PMID 19857559)
- 4-(9-(tetrahydrofuran-3-yl))-8-(2,4,6-trifluorophenylamino)-9H-purin-2-ylaminocyclohexan-1-ol inhibits the reaction [nivalenol results in increased secretion of TNF protein] (PMID 38616237)
- doramapimod inhibits the reaction [nivalenol results in increased secretion of TNF protein] (PMID 38616237)
- LY3214996 inhibits the reaction [nivalenol results in increased secretion of TNF protein] (PMID 38616237)
- pyrazolanthrone inhibits the reaction [nivalenol results in increased secretion of TNF protein] (PMID 38616237)
- SB 203580 inhibits the reaction [nivalenol results in increased secretion of TNF protein] (PMID 38616237)
- SCH772984 inhibits the reaction [nivalenol results in increased secretion of TNF protein] (PMID 38616237)

Effects on cell and tissue processes:
- nivalenol affects ATP metabolic process, in Oocytes (PMID 35016910)
- [nivalenol affects ATP metabolic process] which results in decreased abundance of Adenosine Triphosphate, in Oocytes (PMID 35016910)
- [nivalenol affects oocyte maturation] which results in decreased chromosome localization, in Oocytes (PMID 35016910)
- 4-(9-(tetrahydrofuran-3-yl))-8-(2,4,6-trifluorophenylamino)-9H-purin-2-ylaminocyclohexan-1-ol inhibits the reaction [[nivalenol affects cytokine production] which results in increased secretion of TNF protein], in Dendritic Cells, Cell Line (PMID 38616237)
- 4-(9-(tetrahydrofuran-3-yl))-8-(2,4,6-trifluorophenylamino)-9H-purin-2-ylaminocyclohexan-1-ol inhibits the reaction [[nivalenol affects cytokine production] which results in increased secretion of TNF protein], in RAW 264.7 Cells (PMID 38616237)
- doramapimod inhibits the reaction [[nivalenol affects cytokine production] which results in increased secretion of TNF protein], in Dendritic Cells, Cell Line (PMID 38616237)
- LY3214996 inhibits the reaction [[nivalenol affects cytokine production] which results in increased secretion of TNF protein], in Dendritic Cells, Cell Line (PMID 38616237)
- LY3214996 inhibits the reaction [[nivalenol affects cytokine production] which results in increased secretion of TNF protein], in RAW 264.7 Cells (PMID 38616237)
- nivalenol affects cytokine production, in Dendritic Cells, Cell Line (PMID 38616237)
- nivalenol affects cytokine production, in RAW 264.7 Cells (PMID 38616237)
- [nivalenol affects cytokine production] which results in increased expression of IL1B mRNA, in Dendritic Cells, Cell Line (PMID 38616237)
- [nivalenol affects cytokine production] which results in increased expression of IL6 mRNA, in Dendritic Cells, Cell Line (PMID 38616237)
- [nivalenol affects cytokine production] which results in increased expression of TNF mRNA, in Dendritic Cells, Cell Line (PMID 38616237)
- [nivalenol affects cytokine production] which results in increased expression of TNF mRNA, in RAW 264.7 Cells (PMID 38616237)
- [nivalenol affects cytokine production] which results in increased secretion of TNF protein, in Dendritic Cells, Cell Line (PMID 38616237)
- [nivalenol affects cytokine production] which results in increased secretion of TNF protein, in RAW 264.7 Cells (PMID 38616237)
- pyrazolanthrone inhibits the reaction [[nivalenol affects cytokine production] which results in increased secretion of TNF protein], in Dendritic Cells, Cell Line (PMID 38616237)
- SB 203580 inhibits the reaction [[nivalenol affects cytokine production] which results in increased secretion of TNF protein], in Dendritic Cells, Cell Line (PMID 38616237)
- SB 203580 inhibits the reaction [[nivalenol affects cytokine production] which results in increased secretion of TNF protein], in RAW 264.7 Cells (PMID 38616237)
- SCH772984 inhibits the reaction [[nivalenol affects cytokine production] which results in increased secretion of TNF protein], in Dendritic Cells, Cell Line (PMID 38616237)
- SCH772984 inhibits the reaction [[nivalenol affects cytokine production] which results in increased secretion of TNF protein], in RAW 264.7 Cells (PMID 38616237)
- [Toluene 2,4-Diisocyanate co-treated with nivalenol] affects cytokine production, in Ear, Lymph Nodes (PMID 38616237)
- [[Toluene 2,4-Diisocyanate co-treated with nivalenol] affects cytokine production] which results in increased secretion of IL13 protein, in Ear, Lymph Nodes (PMID 38616237)
- [[Toluene 2,4-Diisocyanate co-treated with nivalenol] affects cytokine production] which results in increased secretion of IL4 protein, in Ear, Lymph Nodes (PMID 38616237)
- [[Toluene 2,4-Diisocyanate co-treated with nivalenol] affects cytokine production] which results in increased secretion of IL5 protein, in Ear, Lymph Nodes (PMID 38616237)
- [Toluene 2,4-Diisocyanate co-treated with nivalenol] affects dendritic cell homeostasis, in Ear, Lymph Nodes (PMID 38616237)
- nivalenol affects endoplasmic reticulum localization, in Oocytes, Endoplasmic Reticulum (PMID 35016910)
- nivalenol affects maintenance of Golgi location, in Oocytes, Golgi Apparatus (PMID 35016910)
- nivalenol results in increased mitochondrial depolarization, in Oocytes, Mitochondria (PMID 35016910)
- nivalenol results in decreased mitochondrion localization, in Oocytes, Mitochondria (PMID 35016910)
- nivalenol affects oocyte maturation, in Oocytes (PMID 35016910)
- [nivalenol affects oocyte maturation] which results in decreased spindle assembly involved in female meiosis, in Oocytes (PMID 35016910)
- nivalenol results in decreased polar body extrusion after meiotic divisions, in Oocytes (PMID 35016910)
- nivalenol affects spindle assembly involved in female meiosis, in Oocytes (PMID 35016910)
